MIR99AHG (Homo sapiens): relations recorded in Comparative Toxicogenomics Database

MIR99AHG is affected by (+)-catechin [PMID 24763279]; 4,4'-sulfonyldiphenol [PMID 31601247]; Aflatoxin B2 alpha [PMID 30157460]; N,N-diethyl-m-toluamide [PMID 28991164]; aflatoxin B1 [PMID 22100608, 27153756, 30157460]; all-trans-retinoic acid [PMID 21934132]; arsenite(3-) [PMID 23974009]; benzo[a]pyrene [PMID 27901495, 30157460]; benzo[e]pyrene [PMID 30157460]; bisphenol A [PMID 31601247]; cytarabine [PMID 21198554]; fipronil [PMID 28991164]; fulvestrant [PMID 31601247]; gold molecular entity [PMID 34973136]; hydralazine [PMID 17183730]; methapyrilene [PMID 30157460]; nickel atom [PMID 24768652]; pentanal [PMID 26079696]; permethrin [PMID 37047231]; potassium chromate [PMID 22714537]; propofol [PMID 35238236]; silicon dioxide [PMID 25895662]; sodium arsenite [PMID 22714537, 34032870]; thimerosal [PMID 27188386]; triclosan [PMID 30510588].
MIR99AHG is affected by valproic acid [PMID 17183730, 37505509].